Pathway figure: Diagram of cytoskeletal regulation by the Rho GTPase pathway (source: https://pantherdb
Paper: The Fish Collagen Supplementation and Proteomic Features in Healthy Women—A Crossover Study. Marta Stelmach-Mardas, et al. Nutrients. 2025 Oct;17(19). PMC12525885, F4

Caption: A diagram of cytoskeletal regulation by the Rho GTPase pathway (source: https://pantherdb.org)
